SynGO synapse annotation of Nf1
GO-CAM causal activity model. Organism: Mus musculus.
Rationale: From Results section: "Compared with WT littermates, the spine densities of CA1 pyramidal neurons in Nf1+/- mice were significantly lower, irrespective of whether first-, second-, or higher-order branches of apical dendrites were analyzed (Figure 1). These results support a role for the Nf1 gene in the regulation of dendritic spine density in mouse brain." "a neurofibromin antibody was employed to identify the neurofibromin-associated proteins by co-immunoprecipitation from rat brain extracts" (...) "the most robust protein precipitated by neurofibromin antibody (...) was identified as VCP using both MALDI-TOF (Supplemental Figure 1B) and MS/MS analyses (Supplemental Figure 1C)." (...) "In addition to VCP, p47, a cofactor of VCP, was also present in the precipitate of neurofibromin antibodies (Supplemental Figure 1, A and B), suggesting that neurofibromin forms a complex with VCP and p47." (...) VCP was coprecipitated by neurofibromin antibody (Figure 2A). The reciprocal immunoprecipitation also showed the precipitation of neurofibromin by VCP antibody from rat brain extracts (Figure 2A)." (...) "The presence of p47 in the neurofibromin protein complex was also confirmed by co-immunoprecipitation." "the LRD fragment (Figure 5A), a region of neurofibromin interacting with VCP, was overexpressed in cultured hippocampal neurons. Compared with vector control, expression of the LRD fragment reduced the spine density of cultured hippocampal neurons (Figure 5, B-D; KS test in Figure 5C, control vs. WT LRD, P < 0.001; t test in Figure 5D, control vs. LRD, P < 0.001), supporting the role of the interaction between neurofibromin and VCP in the regulation of dendritic spine density." "When compared with WT LRD, T1787M, C1909R, and A1655T mutations did not noticeably affect the interaction between the LRD domain and the D1D2 region or fulllength VCP (Figure 5, E and F). By contrast, deletion of the residue Y1587 almost completely abolished this interaction (Figure 5, E and F)." "expression of the LRD Y1587Δ mutant did not reduce spine number (Figure 5, B-D; KS test in Figure 5C, control vs. Y1587Δ, P = 0.83; WT LRD vs. Y1587Δ, P < 0.001; t test in Figure 5D, control vs. Y1587Δ, P = 0.85; WT LRD vs. Y1587Δ, P < 0.001). By contrast, the LRD C1909R mutant, which is capable of interacting with VCP, was able to reduce the spine density (Figure 5, B-D; KS test in Figure 5C, control vs. C1909R, P = 0.002; t test in Figure 5D, control vs. C1909R, P < 0.001), though the inhibitory effect was significantly weaker than that of WT LRD (Figure 5, B-D; KS test in Figure 5C, P < 0.001; t test in Figure 5D, P < 0.001). In conclusion, the results of these analyses suggest that the Y1587Δ mutation in the NF1 gene disrupts the interaction between neurofibromin and VCP and, as a result, affects dendritic spinogenesis." "compared with vector control, expression of full-length rNf1 increased the density of dendritic protrusion in Nf1+/- cortical neurons at 10 DIV (Figure 6, A-C; Nf1+/- control vs. Nf1+/- rNf1, t test, P < 0.001; KS test, P = 0.007) as well as at 18 DIV (Figure 6, D-F; Nf1+/- control vs. Nf1+/- rNf1, t test, P < 0.001; KS test, P < 0.001). By contrast, expression of the full-length Y1587Δ mutant did not increase the protrusion density in Nf1+/- neurons at 10 DIV (Figure 6, A-C; Nf1+/- rNf1 vs. Nf1+/- Y1587Δ, t test, P < 0.001; KS test, P < 0.001) or at 18 DIV (Figure 6, D-F; Nf1+/- rNf1 vs. Nf1+/- Y1587Δ, t test, P < 0.001; KS test, P < 0.001). These results support the importance of the residue Y1587 for the activity of neurofibromin in controlling spine density.". Experimental description: According to M&M section: Human sequences were used for over-expression experiments: "Human neurofibromin fragments were amplified by PCR using the following primers" KO-NF1 gene modification was performed on mice: "Two-month-old Nf1+/- mice and WT littermates (94) were obtained from the Jackson Laboratory and sacrificed by cervical dislocation" For IP experiments, rat brain extracts were used: "Rat brain or cells were homogenized in lysis buffer" Both rat and mouse primary neuronal cultures were used: "Culture and transfection of rat embryonic hippocampal and mouse embryonic cortical neurons were performed as described previously"
Gene products: Nf1

Annotated activities:
1. activity of Nf1 [PMID 22105171]
   part of: regulation of postsynapse organization (occurs in glutamatergic synapse (part of hippocampal formation)) [PMID 22105171]